Anastrozole
KEGG compound C08159

Properties:
  Formula: C17H19N5
  Exact mass: 293.1640
  Mol weight: 293.37

Comment:
  Same as: D00960

Cross-references:
  CAS: 120511-73-1
  PubChem: 10359
  ChEBI: 2704
  J-GLOBAL: J592.428F
